Ortholog: major outer membrane protein P.IB
KEGG ortholog K18133
Symbol: porB

Pathways
  beta-Lactam resistance (map01501)

Functional classification
  KEGG Orthology (KO) > Brite Hierarchies > Protein families: signaling and cellular processes > Transporters
  Transporters > Other transporters > Pores ion channels

Cross-references
  COG: COG3203
  TC: 1.B.1.5

References
  Tanabe M et al. Structural basis for solute transport, nucleotide regulation, and immunological recognition of Neisseria meningitidis PorB. Proc Natl Acad Sci U S A 107:6811-6 (2010) doi:10.1073/pnas.0912115107
